Type: protein
Organism: Homo sapiens

Curated causal relations that act on it:
CDK5/CDK5R1 (complex: CDK5, CDK5R1) up-regulates the activity of [this protein] by phosphorylation at Ser228 (RTLNKLKsPKRPASP).
  Evidence (PMID 15489224; Homo sapiens, HEK-293 cell): Cdk5/p35 phosphorylates mSds3 and regulates mSds3-mediated repression of transcription. the dimerization of the phosphorylation-deficient mutant of mSds3 (S228A) was not greatly enhanced by p35 when compared with wild type (Fig. 5D). This finding suggests that the phosphorylation of mSds3 by active Cdk5 increases the homodimerization potential of mSds3.

Regulated entity: SUDS3
Identifier: Q9H7L9
Protein name: Sin3 histone deacetylase corepressor complex component SDS3